MNXR196576: reaction in the MetaNetX namespace

Reaction: OH-DDVA meta-cleavage product + H(+) = 2,2',3-trihydroxy-3'-methoxy-5,5'-dicarboxybiphenyl + O2
Mass and charge balanced.
Compounds:
- OH-DDVA meta-cleavage product (MNXM1371282; metacycM:CPD-11861), C15H9O10, charge -3, SMILES COC1=C(O)C(C(=O)/C=C(\C=C(/O)C(=O)[O-])C(=O)[O-])=CC(C(=O)[O-])=C1
- H(+) (MNXM1; mnx:PROTON), H, charge 1, SMILES [H+]
- 2,2',3-trihydroxy-3'-methoxy-5,5'-dicarboxybiphenyl (MNXM6662; chebi:141402), C15H10O8, charge -2, SMILES COC1=CC(C(=O)[O-])=CC(C2=C(O)C(O)=CC(C(=O)[O-])=C2)=C1O
- O2 (MNXM735438; chebi:15379), O2, charge 0, SMILES O=O

The same reaction in each source database:
- MetaCyc RXN-10895: 2,2',3-trihydroxy-3'-methoxy-5,5'-dicarboxybiphenyl + dioxygen => H+ + OH-DDVA meta-cleavage product
